Pathway figure: Pathway Switching Explains the Sharp Response Characteristic of Hypoxia Response Network
Paper: Pathway Switching Explains the Sharp Response Characteristic of Hypoxia Response Network. Yihai Yu, et al. PLoS Comput Biol. 2007 Aug;3(8):e171. PMC1963493, Figure 1

Caption: . Diagram of the Assumed Core Subsystem of the Hypoxia Response Network Redrawn on the Basis of [] For simplicity we use HIF to represent HIFα.
